Pathway figure: FLCN pathway
Paper: Targeted therapies for non-clear renal cell carcinoma. Eric A. Singer, et al. Target Oncol. ;5(2):119-129. PMC3003336, F4
Automatic matches of the figure's words to Homo sapiens gene names (unchecked): FLCN, PTEN, BAD, TSC2, TSC1, FNIP1, FNIP2
Automatic matches of the figure's words to Mus musculus gene names (unchecked): Flcn, Pten, Bad, Tsc2, Tsc1, Fnip1, Fnip2

Caption: The FLCN pathway. a FLCN is the gene for the Birt-Hogg-Dubé (BHD) syndrome. Patients affected with BHD are characterized by germline mutation of the FLCN gene. The FLCN/FNIP1/FNIP2 complex binds AMPK and FLCN is phosphorylated by a rapamycin-sensitive kinase (i.e., mTORC1). b When FLCN is deficient, AKT, mTORC1 and mTORC2 are activated. Originally published in Linehan WM et al. (2010) The genetic basis of kidney cancer: a metabolic disease. Nat Rev Urol 7:277–285 []. Reprinted with permission
